Immunotherapy for pancreatic cancer
Immunotherapy for pancreatic cancer. Jai Hoon Yoon, et al. World J Clin Cases. 2021 May 6;9(13):2969-2982. PMC8080736, F1

T cell checkpoints and their inhibitors to induce anti-cancer immunity. A: cytotoxic T lymphocyte-associated protein 4 (CTLA-4) in priming and activation of T cell in a lymph node. A T cell normally recognizes a specific tumor antigen, which is presented by an antigen presenting cell in the context of a major histocompatibility complex molecule in addition to the costimulatory signal B7. CTLA-4 is a negative regulator of costimulation that mediates inhibitory signaling into the T cell via competitive inhibition of CD28. CTLA-4 pathway to suppress initiation of an immune response can be blocked with anti-CTLA-4 antibodies (e.g. ipilimumab); B: Programmed cell death 1 (PD-1) in recognition and killing of cancer cell by cytotoxic T cell within a tumor. PD-1 is expressed on activated T cell after the triggering of the T cell receptor. Engagement of PD-1 with programmed cell death ligand 1 (PD-L1) mediates inhibitory signaling into the cytotoxic T cell. PD-1 pathway to suppress antitumor T cell responses can be blocked by anti-PD-1 (e.g. pembrolizumab) or anti-PD-L1 antibodies (e.g. atezolizumab). CTLA-4: Cytotoxic T lymphocyte-associated protein 4; APC: Antigen presenting cell; I: Inhibitory signaling; PD-1: Programmed cell death 1; PD-L1: Programmed cell death ligand 1; TCR: T cell receptor; MHC: Major histocompatibility complex; MDSC: Myeloid-derived suppressor cell; M2: M2-polarized macrophage.
